PPFIBP2 (PTPRF interacting protein, binding protein 2 (liprin beta 2))
Signalling relations curated in SPIKE. Organism: Homo sapiens.

Interacts with: PPFIA1 (IP) [PMID 16713569]; SFN [PMID 15778465]; DTNB (IP) [PMID 16189514]; TSG101 (IP) [PMID 16189514]